# Dihydrolipoyl dehydrogenase, mitochondrial (DLD, UniProt P09622)

Organism: Homo sapiens
Cofactors: FAD
EC: 1.8.1.4

## Reactions catalysed
Dihydrolipoate + NAD => (R)-lipoic acid + NADH
H-protein, reduced + NAD => H-protein, oxidized + NADH

## Function
Lipoamide dehydrogenase is a component of the glycine cleavage system as well as of the alpha-ketoacid dehydrogenase complexes. Involved in the hyperactivation of spermatazoa during capacitation and in the spermatazoal acrosome reaction.